EC 1.14.19.17: sphingolipid 4-desaturase (BRENDA) (part 3 of 3)

Protein in Komagataella pastoris: studied in [Ternes 2011]
Natural substrates and products in Komagataella pastoris: dihydroceramide + ferrocytochrome b5 + O2 + H+ -> (4E)-sphing-4-enine ceramide + ferricytochrome b5 + H2O [Ternes 2011]
Cofactors in Komagataella pastoris: cytochrome b5 [Ternes 2011]
Function in Komagataella pastoris: metabolism (DELTA4-desaturation is essential for conversion of the ceramide pool with dihydroxy long-chain sphingoid base and C16/C18 fatty acids into glyosylceramide) [Ternes 2011]
Names used in Komagataella pastoris: sphingolipid DELTA4-desaturase [Ternes 2011]

Protein in Mus musculus C57BL/6: Degs1 (O09005) [Poliakov 2017]

References:
[Ternes 2011] Ternes, P.; Wobbe, T.; Schwarz, M.; Albrecht, S.; Feussner, K.; Riezman, I.; Cregg, J.; Heinz, E.; Riezman, H.; Feussner, I.; Warnecke, D. Two pathways of sphingolipid biosynthesis are separated in the yeast Pichia pastoris (2011), J. Biol. Chem., 286, 11401-11414.
[Poliakov 2017] Poliakov, E.; Samuel, W.; Duncan, T.; Gutierrez, D.B.; Mata, N.L.; Redmond, T.M. Inhibitory effects of fenretinide metabolites N-[4-methoxyphenyl]retinamide (MPR) and 4-oxo-N-(4-hydroxyphenyl)retinamide (3-keto-HPR) on fenretinide molecular targets beta-carotene oxygenase 1, stearoyl-CoA desaturase 1 and dihydroceramide DELTA4-desaturase 1 (2017), PLoS ONE, 12, e0176487 .